Putrescine
Mesocricetus, Comparative Toxicogenomics Database, MeSH D011700

Effects on cell and tissue processes:
- Putrescine results in decreased cell population proliferation, in CHO Cells (PMID 20885010)
